FOXO4
Type: protein
Organism: Homo sapiens
Identifier: P98177
Protein name: Forkhead box protein O4

Targets:
- FOXO4 increases the expression of FBXO32 by transcriptional regulation (indirect). PMID 21798082
- FOXO4 increases the expression of IDH1 by transcriptional regulation. PMID 25648147
- FOXO4 increases the expression of TRIM63 by transcriptional regulation (indirect). PMID 21798082